# Vps34 Complex I
Type: complex
Organism: Homo sapiens
Identifier: SIGNOR-C242
Members: BECN1, ATG14, PIK3C3, PIK3R4

Targets:
- Vps34 Complex I (complex) up-regulates Autophagosome_formation (phenotype) (indirect). PMID 30397185
- Vps34 Complex I (complex) up-regulates Autophagy (phenotype) (indirect). PMID 30397185